SynGO synapse annotation of Kcnc3
Organism: Rattus norvegicus
Type: Gene Ontology causal activity model
Rationale: Purkinje cell dendritic spines (sp) receiving asymmetrical synapses from parallel fiber terminals (PFT) are Kv3.3 immunopositive. 5/12/2016 Pim - The integral component of the annotation was derived from the TM-domains of KCNC3. - Literal Fig.2: "Purkinje cell dendritic spines ( sp ) receiving asymmetrical synapses from parallel fiber terminals ( PFT ) are Kv3.3 immunopositive ( arrows in a - e ). Silver particles are positioned perisynaptically but also in **extrasynaptic positions ( arrows in a - e ) along the spine membranes**.". Experimental description: Results Fig 2: "Fig. 1 Subcellular compartmentalization of Kv3.1b in the **rat** cerebellar molecular layer. Pre-embedding immunogold method for electron microscopy using parasagittal cerebellar sections....."

Annotated activities:
1. activity of Kcnc3 [PMID 20857303]
   occurs in: postsynaptic membrane (part of glutamatergic synapse (part of cerebellum)) [PMID 20857303]

Gene products: Kcnc3